Caption: Major visual processing pathways of the primate brain considered in Gross et al.’s [] model. Information from the retino-geniculostriatal pathway enters the visual cortex through area V1 and then proceeds through a hierarchy of visual areas that can be subdivided into two major functional pathways. The so-called “what”-pathway leads through V4 and the inferotemporal cortex (IT) and is mainly concerned with object-feature identification, regardless of position or size. V4 is the third area in the ventral stream obtaining strong feedforward signals from V2. Additionally, it receives projections directly from V1. The “where” pathway leads into the posterior parietal areas (PP) and is concerned with the locations and spatial relationships among objects, regardless of their identity. The “when” pathway involves the integration of signals from “What” and “Where” allowing for preplanning of movement and therefore response. (PFAC, prefrontal association cortex; IT, inferotemporal cortex; PP, posterior parietal areas; MT, middle temporal visual area; LGN, lateral geniculate nucleus; SC, superior colliculus) (after Gross et al. [] with permission).
Paper: Cortical Visual Impairment in Childhood: ‘Blindsight’ and the Sprague Effect Revisited. Gerry Leisman, et al. Brain Sci. 2021 Oct;11(10):1279. PMC8533908, F2
Pathway figure: Cortical Visual Impairment in Childhood: ‘Blindsight’ and the Sprague Effect Revisited
